# Chlorphenesin carbamate (JP19/USAN)
KEGG drug D00770
Also called: Maolate (TN)

## Properties
* Formula: C10H12ClNO4
* Exact mass: 245.0455
* Mol weight: 245.66

## Efficacy
* Skeletal muscle relaxant

## Class
* Musculo-skeletal system agent
* DG02029  Muscle relaxant
* DG01974  Centrally acting muscle relaxant
* DG01973  Carbamate muscle relaxant

## Classification
* Therapeutic category of drugs in Japan > 1  Agents affecting nervous system and sensory organs > 12  Agents affecting peripheral nervous system > 122  Skeletal muscle relaxants > 1225  Carbamates
* Drug groups > Musculo-skeletal system agent > DG02029  Muscle relaxant > DG01974  Centrally acting muscle relaxant > DG01973  Carbamate muscle relaxant
* Drugs listed in the Japanese Pharmacopoeia > Chemicals

## Comment
* Carbamate derivative
* Same as: C07930
* Therapeutic category: 1225
* Product: D00770<JP>

## Cross-references
* CAS: 886-74-8
* PubChem: 7847835
* ChEBI: 3643
* LigandBox: D00770
* NIKKAJI: J7.158G
